Lipopolysaccharides (part 45 of 46)
Homo sapiens, Comparative Toxicogenomics Database, MeSH D008070

- Lipopolysaccharides affects positive regulation of NF-kappaB transcription factor activity (PMID 24035785)
- Lipopolysaccharides results in increased positive regulation of NF-kappaB transcription factor activity, in U937 Cells (PMID 9582369)
- Lipopolysaccharides results in increased positive regulation of NF-kappaB transcription factor activity, in MCF-7 Cells (PMID 9582369)
- Lipopolysaccharides results in increased positive regulation of NF-kappaB transcription factor activity, in Heart Ventricles, Myocytes, Cardiac, Cells, Cultured (PMID 25600587)
- Lipopolysaccharides results in increased positive regulation of NF-kappaB transcription factor activity, in Neural Stem Cells, Cell Line, Tumor (PMID 20943775, 27578021)
- Lipopolysaccharides results in increased positive regulation of NF-kappaB transcription factor activity, in Jurkat Cells (PMID 22387535)
- Lipopolysaccharides results in increased positive regulation of NF-kappaB transcription factor activity, in Aorta, Endothelial Cells, Cells, Cultured (PMID 27454768)
- Lipopolysaccharides results in increased positive regulation of NF-kappaB transcription factor activity, in Human Umbilical Vein Endothelial Cells (PMID 29128401)
- Lipopolysaccharides results in increased positive regulation of NF-kappaB transcription factor activity, in Neuroglia, Cell Line, Tumor (PMID 23872422)
- Lipopolysaccharides results in increased positive regulation of NF-kappaB transcription factor activity, in HeLa Cells (PMID 23872422)
- Lipopolysaccharides results in increased positive regulation of NF-kappaB transcription factor activity, in Dental Pulp, Cells, Cultured (PMID 32017913)
- [Lipopolysaccharides results in increased positive regulation of NF-kappaB transcription factor activity] which results in increased expression of CXCL8 mRNA, in Neural Stem Cells, Cell Line, Tumor (PMID 27578021)
- Nicotine inhibits the reaction [Lipopolysaccharides results in increased positive regulation of NF-kappaB transcription factor activity], in Neural Stem Cells, Cell Line, Tumor (PMID 20943775)
- NSC 74859 inhibits the reaction [Nicotine inhibits the reaction [Lipopolysaccharides results in increased positive regulation of NF-kappaB transcription factor activity]], in Neural Stem Cells, Cell Line, Tumor (PMID 20943775)
- Resveratrol promotes the reaction [Lipopolysaccharides affects positive regulation of NF-kappaB transcription factor activity] (PMID 24035785)
- SMIM20 protein modified form inhibits the reaction [Lipopolysaccharides results in increased positive regulation of NF-kappaB transcription factor activity], in Dental Pulp, Cells, Cultured (PMID 32017913)
- SN50 peptide inhibits the reaction [Lipopolysaccharides results in increased positive regulation of NF-kappaB transcription factor activity], in Neural Stem Cells, Cell Line, Tumor (PMID 20943775)
- SOD2 protein inhibits the reaction [Lipopolysaccharides results in increased positive regulation of NF-kappaB transcription factor activity], in MCF-7 Cells (PMID 9582369)
- sodium bisulfide inhibits the reaction [Lipopolysaccharides results in increased positive regulation of NF-kappaB transcription factor activity], in Human Umbilical Vein Endothelial Cells (PMID 29128401)
- [Adenosine Triphosphate co-treated with Lipopolysaccharides] affects positive regulation of NIK/NF-kappaB signaling, in Macrophages, Cell Line (PMID 24149798)
- ent-1,3,6,11-tetrahydroxykaur-16-ene-15-one 3,11-diacetate inhibits the reaction [Lipopolysaccharides results in increased positive regulation of NIK/NF-kappaB signaling], in Colon, Cell Line, Tumor (PMID 19509257)
- Lipopolysaccharides results in increased positive regulation of NIK/NF-kappaB signaling, in Colon, Cell Line, Tumor (PMID 19509257)
- Lipopolysaccharides results in increased positive regulation of NIK/NF-kappaB signaling, in Fetus, Astrocytes, Cell Line (PMID 30501627)
- Lipopolysaccharides results in increased positive regulation of NIK/NF-kappaB signaling, in Astrocytes, Cells, Cultured (PMID 30501627)
- Resveratrol promotes the reaction [[Adenosine Triphosphate co-treated with Lipopolysaccharides] affects positive regulation of NIK/NF-kappaB signaling], in Macrophages, Cell Line (PMID 24149798)
- Catechin analog inhibits the reaction [Lipopolysaccharides results in increased positive regulation of nitric oxide biosynthetic process], in Neutrophils, Cells, Cultured (PMID 26187476)
- CBR1 protein modified form inhibits the reaction [Lipopolysaccharides results in increased positive regulation of nitric oxide biosynthetic process], in Macrophages, Cell Line (PMID 25818598)
- epicatechin gallate inhibits the reaction [Lipopolysaccharides results in increased positive regulation of nitric oxide biosynthetic process], in Neutrophils, Cells, Cultured (PMID 26187476)
- [epigallocatechin gallate co-treated with gallocatechol co-treated with epicatechin gallate co-treated with Catechin analog] inhibits the reaction [Lipopolysaccharides results in increased positive regulation of nitric oxide biosynthetic process], in Neutrophils, Cells, Cultured (PMID 26187476)
- epigallocatechin gallate inhibits the reaction [Lipopolysaccharides results in increased positive regulation of nitric oxide biosynthetic process], in Neutrophils, Cells, Cultured (PMID 26187476)
- gallocatechol inhibits the reaction [Lipopolysaccharides results in increased positive regulation of nitric oxide biosynthetic process], in Neutrophils, Cells, Cultured (PMID 26187476)
- Lipopolysaccharides results in increased positive regulation of nitric oxide biosynthetic process, in Neutrophils, Cells, Cultured (PMID 26187476)
- Lipopolysaccharides results in increased positive regulation of nitric oxide biosynthetic process, in Lung, Microvessels, Endothelial Cells, Cells, Cultured (PMID 33930521)
- monophosphoryl lipid A inhibits the reaction [USP18 protein inhibits the reaction [Lipopolysaccharides results in increased positive regulation of nitric oxide biosynthetic process]], in Lung, Microvessels, Endothelial Cells, Cells, Cultured (PMID 33930521)
- USP18 protein inhibits the reaction [Lipopolysaccharides results in increased positive regulation of nitric oxide biosynthetic process], in Lung, Microvessels, Endothelial Cells, Cells, Cultured (PMID 33930521)
- Acetylcysteine inhibits the reaction [[Cadmium Chloride co-treated with Lipopolysaccharides] results in increased positive regulation of NLRP3 inflammasome complex assembly], in Human Umbilical Vein Endothelial Cells (PMID 26809137)
- [Cadmium Chloride co-treated with Lipopolysaccharides] results in increased positive regulation of NLRP3 inflammasome complex assembly, in Human Umbilical Vein Endothelial Cells, Mitochondria (PMID 26809137)
- Calcitriol inhibits the reaction [[[Lipopolysaccharides co-treated with Adenosine Triphosphate] results in increased positive regulation of NLRP3 inflammasome complex assembly] which results in increased expression of IL17A protein], in CD4-Positive T-Lymphocytes (PMID 25458313)
- Calcitriol inhibits the reaction [[[Lipopolysaccharides co-treated with Adenosine Triphosphate] results in increased positive regulation of NLRP3 inflammasome complex assembly] which results in increased T-helper 17 cell lineage commitment], in CD4-Positive T-Lymphocytes (PMID 25458313)
- Calcitriol promotes the reaction [[[Lipopolysaccharides co-treated with Adenosine Triphosphate] results in increased positive regulation of NLRP3 inflammasome complex assembly] which results in decreased expression of IL10 protein], in CD4-Positive T-Lymphocytes (PMID 25458313)
- [Lipopolysaccharides co-treated with Adenosine Triphosphate] results in increased positive regulation of NLRP3 inflammasome complex assembly, in Leukocytes, Mononuclear (PMID 25458313)
- [[Lipopolysaccharides co-treated with Adenosine Triphosphate] results in increased positive regulation of NLRP3 inflammasome complex assembly] which results in decreased expression of IL10 protein, in CD4-Positive T-Lymphocytes (PMID 25458313)
- [[Lipopolysaccharides co-treated with Adenosine Triphosphate] results in increased positive regulation of NLRP3 inflammasome complex assembly] which results in increased expression of IL17A protein, in CD4-Positive T-Lymphocytes (PMID 25458313)
- [[Lipopolysaccharides co-treated with Adenosine Triphosphate] results in increased positive regulation of NLRP3 inflammasome complex assembly] which results in increased T-helper 17 cell lineage commitment, in CD4-Positive T-Lymphocytes (PMID 25458313)
- Lipopolysaccharides results in increased positive regulation of NLRP3 inflammasome complex assembly, in Gastric Mucosa, Cell Line, Transformed (PMID 35331853)
- MitoTEMPO inhibits the reaction [[Cadmium Chloride co-treated with Lipopolysaccharides] results in increased positive regulation of NLRP3 inflammasome complex assembly], in Human Umbilical Vein Endothelial Cells (PMID 26809137)
- puerarin inhibits the reaction [Lipopolysaccharides results in increased positive regulation of NLRP3 inflammasome complex assembly], in Gastric Mucosa, Cell Line, Transformed (PMID 35331853)
- 1,6-hexamethylene diisocyanate inhibits the reaction [Lipopolysaccharides results in increased positive regulation of p38MAPK cascade], in Dendritic Cells, Cell Line, Tumor (PMID 27129696)
- CBR1 protein modified form inhibits the reaction [Lipopolysaccharides results in increased positive regulation of p38MAPK cascade], in Macrophages, Cell Line (PMID 25818598)
- [IFNG protein co-treated with Lipopolysaccharides] results in increased positive regulation of p38MAPK cascade, in Macrophages, THP-1 Cells (PMID 34673087)
- Lipopolysaccharides affects positive regulation of p38MAPK cascade (PMID 24035785)
- Lipopolysaccharides results in increased positive regulation of p38MAPK cascade, in Dendritic Cells, Cell Line, Tumor (PMID 27129696)
- Lipopolysaccharides results in increased positive regulation of p38MAPK cascade, in Bronchi, Epithelial Cells, Cells, Cultured (PMID 29925859)
- phthalic anhydride inhibits the reaction [Lipopolysaccharides results in increased positive regulation of p38MAPK cascade], in Dendritic Cells, Cell Line, Tumor (PMID 27129696)
- Resveratrol inhibits the reaction [Lipopolysaccharides affects positive regulation of p38MAPK cascade] (PMID 24035785)
- TLR4 protein promotes the reaction [[IFNG protein co-treated with Lipopolysaccharides] results in increased positive regulation of p38MAPK cascade], in Macrophages, THP-1 Cells (PMID 34673087)
- trimellitic anhydride inhibits the reaction [Lipopolysaccharides results in increased positive regulation of p38MAPK cascade], in Dendritic Cells, Cell Line, Tumor (PMID 27129696)
- [Adenosine Triphosphate co-treated with Lipopolysaccharides] affects positive regulation of prostaglandin biosynthetic process, in Macrophages, Cell Line (PMID 24149798)
- CBR1 protein modified form inhibits the reaction [Lipopolysaccharides results in increased positive regulation of prostaglandin biosynthetic process], in Macrophages, Cell Line (PMID 25818598)
- CBR1 protein modified form inhibits the reaction [[Lipopolysaccharides results in increased positive regulation of prostaglandin biosynthetic process] which results in increased abundance of Dinoprostone], in Macrophages, Cell Line (PMID 25818598)
- [Lipopolysaccharides co-treated with Nicotine] affects positive regulation of prostaglandin biosynthetic process, in Gingiva, Fibroblasts, Cell Line (PMID 23199342)
- Resveratrol inhibits the reaction [[Adenosine Triphosphate co-treated with Lipopolysaccharides] affects positive regulation of prostaglandin biosynthetic process], in Macrophages, Cell Line (PMID 24149798)
- Resveratrol inhibits the reaction [[Lipopolysaccharides co-treated with Nicotine] affects positive regulation of prostaglandin biosynthetic process], in Gingiva, Fibroblasts, Cell Line (PMID 23199342)
- SIRT1 protein inhibits the reaction [[Lipopolysaccharides co-treated with Nicotine] affects positive regulation of prostaglandin biosynthetic process], in Gingiva, Fibroblasts, Cell Line (PMID 23199342)
- Lipopolysaccharides results in increased positive regulation of protein import into nucleus, in Human Umbilical Vein Endothelial Cells (PMID 29128401)
- Lipopolysaccharides results in increased positive regulation of protein import into nucleus, in Endothelial Cells, Cell Line (PMID 30081072)
- [Lipopolysaccharides results in increased positive regulation of protein import into nucleus] which affects the localization of RELA protein, in Human Umbilical Vein Endothelial Cells (PMID 29128401)
- [Lipopolysaccharides results in increased positive regulation of protein import into nucleus] which affects the localization of RELA protein, in Endothelial Cells, Cell Line (PMID 30081072)
- sodium bisulfide inhibits the reaction [Lipopolysaccharides results in increased positive regulation of protein import into nucleus], in Human Umbilical Vein Endothelial Cells (PMID 29128401)
- sodium bisulfide inhibits the reaction [[Lipopolysaccharides results in increased positive regulation of protein import into nucleus] which affects the localization of RELA protein], in Human Umbilical Vein Endothelial Cells (PMID 29128401)
- Apigenin inhibits the reaction [Lipopolysaccharides results in increased positive regulation of protein localization to nucleus], in Mast Cells, Cell Line, Tumor (PMID 36350155)
- Apigenin inhibits the reaction [[Lipopolysaccharides results in increased positive regulation of protein localization to nucleus] which affects the localization of RELA protein], in Mast Cells, Cell Line, Tumor (PMID 36350155)
- Eucalyptol inhibits the reaction [Lipopolysaccharides results in increased positive regulation of protein localization to nucleus], in Turbinates, Nasal Mucosa (PMID 26207629)
- Eucalyptol inhibits the reaction [Lipopolysaccharides results in increased positive regulation of protein localization to nucleus], in Neuroglia, Cell Line, Tumor (PMID 23872422)
- Eucalyptol inhibits the reaction [Lipopolysaccharides results in increased positive regulation of protein localization to nucleus], in HeLa Cells (PMID 23872422)
- Eucalyptol inhibits the reaction [Lipopolysaccharides results in increased positive regulation of protein localization to nucleus], in Blood, Leukocytes, Mononuclear (PMID 23872422)
- Eucalyptol inhibits the reaction [[Lipopolysaccharides results in increased positive regulation of protein localization to nucleus] which affects the localization of RELA protein], in Turbinates, Nasal Mucosa (PMID 26207629)
- Eucalyptol inhibits the reaction [[Lipopolysaccharides results in increased positive regulation of protein localization to nucleus] which affects the localization of RELA protein], in Neuroglia, Cell Line, Tumor (PMID 23872422)
- Eucalyptol inhibits the reaction [[Lipopolysaccharides results in increased positive regulation of protein localization to nucleus] which affects the localization of RELA protein], in HeLa Cells (PMID 23872422)
- Eucalyptol inhibits the reaction [[Lipopolysaccharides results in increased positive regulation of protein localization to nucleus] which affects the localization of RELA protein], in Blood, Leukocytes, Mononuclear (PMID 23872422)
- Lipopolysaccharides results in increased positive regulation of protein localization to nucleus, in Turbinates, Nasal Mucosa (PMID 26207629)
- Lipopolysaccharides results in increased positive regulation of protein localization to nucleus, in Neuroglia, Cell Line, Tumor (PMID 23872422)
- Lipopolysaccharides results in increased positive regulation of protein localization to nucleus, in HeLa Cells (PMID 23872422)
- Lipopolysaccharides results in increased positive regulation of protein localization to nucleus, in Blood, Leukocytes, Mononuclear (PMID 23872422)
- Lipopolysaccharides results in increased positive regulation of protein localization to nucleus, in Dental Pulp, Cells, Cultured (PMID 32017913)
- Lipopolysaccharides results in increased positive regulation of protein localization to nucleus, in Mast Cells, Cell Line, Tumor (PMID 36350155)
- [Lipopolysaccharides results in increased positive regulation of protein localization to nucleus] which affects the localization of RELA protein, in Turbinates, Nasal Mucosa (PMID 26207629)
- [Lipopolysaccharides results in increased positive regulation of protein localization to nucleus] which affects the localization of RELA protein, in Neuroglia, Cell Line, Tumor (PMID 23872422)
- [Lipopolysaccharides results in increased positive regulation of protein localization to nucleus] which affects the localization of RELA protein, in HeLa Cells (PMID 23872422)
- [Lipopolysaccharides results in increased positive regulation of protein localization to nucleus] which affects the localization of RELA protein, in Blood, Leukocytes, Mononuclear (PMID 23872422)
- [Lipopolysaccharides results in increased positive regulation of protein localization to nucleus] which affects the localization of RELA protein, in Dental Pulp, Cells, Cultured (PMID 32017913)
- [Lipopolysaccharides results in increased positive regulation of protein localization to nucleus] which affects the localization of RELA protein, in Mast Cells, Cell Line, Tumor (PMID 36350155)
- SMIM20 protein modified form inhibits the reaction [Lipopolysaccharides results in increased positive regulation of protein localization to nucleus], in Dental Pulp, Cells, Cultured (PMID 32017913)
- SMIM20 protein modified form inhibits the reaction [[Lipopolysaccharides results in increased positive regulation of protein localization to nucleus] which affects the localization of RELA protein], in Dental Pulp, Cells, Cultured (PMID 32017913)
- TLR4 protein inhibits the reaction [Apigenin inhibits the reaction [[Lipopolysaccharides results in increased positive regulation of protein localization to nucleus] which affects the localization of RELA protein]], in Mast Cells, Cell Line, Tumor (PMID 36350155)
- Lipopolysaccharides results in increased positive regulation of pyroptosis, in Gastric Mucosa, Cell Line, Transformed (PMID 35331853)
- puerarin inhibits the reaction [Lipopolysaccharides results in increased positive regulation of pyroptosis], in Gastric Mucosa, Cell Line, Transformed (PMID 35331853)
- 2,5-dimethyl-4-benzoquinone inhibits the reaction [Lipopolysaccharides results in increased positive regulation of reactive oxygen species biosynthetic process], in Hepatic Stellate Cells, Cell Line, Transformed (PMID 31935363)
- 2-acetoxy-5-(2-4-(trifluoromethyl)phenethylamino)benzoic acid inhibits the reaction [Lipopolysaccharides results in increased positive regulation of reactive oxygen species biosynthetic process], in Pancreatic Ducts, Epithelial Cells, Cell Line, Tumor (PMID 22575522)
- 2-acetoxy-5-(2-4-(trifluoromethyl)phenethylamino)benzoic acid inhibits the reaction [[Lipopolysaccharides results in increased positive regulation of reactive oxygen species biosynthetic process] which results in increased abundance of Hydroxyl Radical], in Pancreatic Ducts, Epithelial Cells, Cell Line, Tumor (PMID 22575522)
- 2-tert-butyl-4-quinone inhibits the reaction [Lipopolysaccharides results in increased positive regulation of reactive oxygen species biosynthetic process], in Hepatic Stellate Cells, Cell Line, Transformed (PMID 31935363)
- [Adenosine Triphosphate co-treated with Lipopolysaccharides] affects positive regulation of reactive oxygen species biosynthetic process, in Macrophages, Cell Line (PMID 24149798)
- alisol B 23-acetate inhibits the reaction [Lipopolysaccharides results in increased positive regulation of reactive oxygen species biosynthetic process], in Caco-2 Cells (PMID 35774596)
- [alisol B 23-acetate results in decreased expression of NOX1 protein] inhibits the reaction [Lipopolysaccharides results in increased positive regulation of reactive oxygen species biosynthetic process], in Caco-2 Cells (PMID 35774596)
- ATF3 protein promotes the reaction [Berberine inhibits the reaction [Lipopolysaccharides results in increased positive regulation of reactive oxygen species biosynthetic process]], in Joints, Synovial Membrane, Cell Line, Tumor (PMID 40010574)
- Berberine inhibits the reaction [Lipopolysaccharides results in increased positive regulation of reactive oxygen species biosynthetic process], in Joints, Synovial Membrane, Cell Line, Tumor (PMID 40010574)
- [Cadmium Chloride co-treated with Lipopolysaccharides] results in increased positive regulation of reactive oxygen species biosynthetic process, in Human Umbilical Vein Endothelial Cells, Mitochondria (PMID 26809137)
- CBR1 protein modified form inhibits the reaction [Lipopolysaccharides results in increased positive regulation of reactive oxygen species biosynthetic process], in Macrophages, Cell Line (PMID 25818598)
- ginsenoside Rg1 inhibits the reaction [[Lipopolysaccharides results in increased positive regulation of reactive oxygen species biosynthetic process] which results in increased abundance of Reactive Oxygen Species], in Lung, A549 Cells (PMID 30918470)
- imeglimin inhibits the reaction [[Lipopolysaccharides results in increased positive regulation of reactive oxygen species biosynthetic process] which results in increased abundance of Reactive Oxygen Species], in Macrophages, THP-1 Cells (PMID 38677784)
- [Irinotecan co-treated with Lipopolysaccharides] results in increased positive regulation of reactive oxygen species biosynthetic process, in Macrophages, Cell Line (PMID 26431797)
- [Lipopolysaccharides co-treated with Adenosine Triphosphate] results in increased positive regulation of reactive oxygen species biosynthetic process, in Macrophages (PMID 26431797)
- Lipopolysaccharides results in increased positive regulation of reactive oxygen species biosynthetic process, in Macrophages, Cell Line (PMID 26431797)
- Lipopolysaccharides results in increased positive regulation of reactive oxygen species biosynthetic process, in Pancreatic Ducts, Epithelial Cells, Cell Line, Tumor (PMID 22575522)
- Lipopolysaccharides results in increased positive regulation of reactive oxygen species biosynthetic process, in Aorta, Endothelial Cells, Cells, Cultured (PMID 27454768)
- Lipopolysaccharides results in increased positive regulation of reactive oxygen species biosynthetic process, in Hepatic Stellate Cells, Cell Line, Transformed (PMID 31935363)
- Lipopolysaccharides results in increased positive regulation of reactive oxygen species biosynthetic process, in Lung, Microvessels, Endothelial Cells, Cells, Cultured (PMID 33930521)
- Lipopolysaccharides results in increased positive regulation of reactive oxygen species biosynthetic process, in Caco-2 Cells (PMID 35774596)
- Lipopolysaccharides results in increased positive regulation of reactive oxygen species biosynthetic process, in Joints, Synovial Membrane, Cell Line, Tumor (PMID 40010574)
- [Lipopolysaccharides results in increased positive regulation of reactive oxygen species biosynthetic process] which results in increased abundance of Hydroxyl Radical, in Pancreatic Ducts, Epithelial Cells, Cell Line, Tumor (PMID 22575522)
- [Lipopolysaccharides results in increased positive regulation of reactive oxygen species biosynthetic process] which results in increased abundance of Reactive Oxygen Species, in Lung, A549 Cells (PMID 30918470)
- [Lipopolysaccharides results in increased positive regulation of reactive oxygen species biosynthetic process] which results in increased abundance of Reactive Oxygen Species, in Macrophages, THP-1 Cells (PMID 38677784)
- phenylbenzoquinone inhibits the reaction [Lipopolysaccharides results in increased positive regulation of reactive oxygen species biosynthetic process], in Hepatic Stellate Cells, Cell Line, Transformed (PMID 31935363)
- Quercetin inhibits the reaction [Lipopolysaccharides results in increased positive regulation of reactive oxygen species biosynthetic process], in Aorta, Endothelial Cells, Cells, Cultured (PMID 27454768)
- Resveratrol inhibits the reaction [[Adenosine Triphosphate co-treated with Lipopolysaccharides] affects positive regulation of reactive oxygen species biosynthetic process], in Macrophages, Cell Line (PMID 24149798)
- thymoquinone inhibits the reaction [Lipopolysaccharides results in increased positive regulation of reactive oxygen species biosynthetic process], in Hepatic Stellate Cells, Cell Line, Transformed (PMID 31935363)
- USP18 protein inhibits the reaction [Lipopolysaccharides results in increased positive regulation of reactive oxygen species biosynthetic process], in Lung, Microvessels, Endothelial Cells, Cells, Cultured (PMID 33930521)
- alisol B 23-acetate inhibits the reaction [Lipopolysaccharides results in increased positive regulation of tight junction disassembly], in Caco-2 Cells (PMID 35774596)
- [alisol B 23-acetate results in decreased expression of NOX1 protein] inhibits the reaction [Lipopolysaccharides results in increased positive regulation of tight junction disassembly], in Caco-2 Cells (PMID 35774596)
- DKK1 protein promotes the reaction [Lipopolysaccharides results in increased positive regulation of tight junction disassembly], in Lung, Microvessels, Endothelial Cells, Cell Line (PMID 38945840)
- DKK3 protein inhibits the reaction [MIR98 inhibits the reaction [Lipopolysaccharides results in increased positive regulation of tight junction disassembly]], in Lung, Microvessels, Endothelial Cells, Cell Line (PMID 38945840)
- Lipopolysaccharides results in increased positive regulation of tight junction disassembly, in Caco-2 Cells (PMID 35774596)
- Lipopolysaccharides results in increased positive regulation of tight junction disassembly, in Lung, Microvessels, Endothelial Cells, Cell Line (PMID 38945840)
- MIR98 inhibits the reaction [Lipopolysaccharides results in increased positive regulation of tight junction disassembly], in Lung, Microvessels, Endothelial Cells, Cell Line (PMID 38945840)
- bardoxolone methyl promotes the reaction [Lipopolysaccharides results in increased positive regulation of tumor necrosis factor production], in Macrophages (PMID 26918785)
- [Lipopolysaccharides co-treated with Nicotine] affects positive regulation of tumor necrosis factor production, in Gingiva, Fibroblasts, Cell Line (PMID 23199342)
- Lipopolysaccharides results in increased positive regulation of tumor necrosis factor production, in Macrophages (PMID 26918785)
- [Resveratrol co-treated with [Lipopolysaccharides binds to and results in increased activity of TLR4 protein]] affects positive regulation of tumor necrosis factor production, in Monocytes, Cells, Cultured (PMID 24035785)
- Resveratrol inhibits the reaction [[Lipopolysaccharides co-treated with Nicotine] affects positive regulation of tumor necrosis factor production], in Gingiva, Fibroblasts, Cell Line (PMID 23199342)
- SIRT1 protein inhibits the reaction [[Lipopolysaccharides co-treated with Nicotine] affects positive regulation of tumor necrosis factor production], in Gingiva, Fibroblasts, Cell Line (PMID 23199342)
- Lipopolysaccharides results in increased positive regulation of type I interferon-mediated signaling pathway, in Astrocytes, Cells, Cultured (PMID 30501627)
- bardoxolone methyl inhibits the reaction [Lipopolysaccharides results in increased positive regulation of vascular endothelial growth factor production], in Macrophages (PMID 26918785)
- Lipopolysaccharides results in increased positive regulation of vascular endothelial growth factor production, in Macrophages (PMID 26918785)
- CTH protein inhibits the reaction [Lipopolysaccharides results in increased positive regulation of vascular permeability], in Human Umbilical Vein Endothelial Cells (PMID 29128401)
- Lipopolysaccharides results in increased positive regulation of vascular permeability, in Human Umbilical Vein Endothelial Cells (PMID 29128401)
- sodium bisulfide inhibits the reaction [Lipopolysaccharides results in increased positive regulation of vascular permeability], in Human Umbilical Vein Endothelial Cells (PMID 29128401)
- TLR4 mRNA promotes the reaction [Lipopolysaccharides results in increased positive regulation of vascular permeability], in Human Umbilical Vein Endothelial Cells (PMID 29128401)
- [Lipopolysaccharides co-treated with Adenosine Triphosphate] results in increased positive regulation of wound healing, in Breast, Cell Line, Tumor (PMID 36847822)
- ubiquinone-O inhibits the reaction [[Lipopolysaccharides co-treated with Adenosine Triphosphate] results in increased positive regulation of wound healing], in Breast, Cell Line, Tumor (PMID 36847822)
- alloin inhibits the reaction [Lipopolysaccharides results in increased prostaglandin biosynthetic process], in Human Umbilical Vein Endothelial Cells (PMID 30769049)
- alloin inhibits the reaction [[Lipopolysaccharides results in increased prostaglandin biosynthetic process] which results in increased abundance of Dinoprostone], in Human Umbilical Vein Endothelial Cells (PMID 30769049)
- Lipopolysaccharides results in increased prostaglandin biosynthetic process, in Monocytes (PMID 18096136)
- Lipopolysaccharides results in increased prostaglandin biosynthetic process, in Human Umbilical Vein Endothelial Cells (PMID 30769049)
- [Lipopolysaccharides results in increased prostaglandin biosynthetic process] which results in increased abundance of Dinoprostone, in Human Umbilical Vein Endothelial Cells (PMID 30769049)
- Quercetin inhibits the reaction [Lipopolysaccharides results in increased prostaglandin biosynthetic process], in Monocytes (PMID 18096136)
- Lipopolysaccharides affects prostaglandin metabolic process, in Dental Pulp, Cells, Cultured (PMID 35608548)
- [Lipopolysaccharides affects prostaglandin metabolic process] which results in increased abundance of Dinoprostone, in Dental Pulp, Cells, Cultured (PMID 35608548)
